EC 3.2.2.12: inosinate nucleosidase

Class: Hydrolases (EC 3.-.-.-) > Glycosylases (EC 3.2.-.-) > Hydrolyzing N-glycosyl compounds (EC 3.2.2.-)
Reaction catalysed:
- IMP + H2O = hypoxanthine + D-ribose 5-phosphate
Rhea reactions: IMP + H2O = hypoxanthine + D-ribose 5-phosphate (RHEA:20469)
